Poly(glycerol phosphate) wall teichoic acid biosynthesis
Saccharomyces cerevisiae pathway, WikiPathways WP4162
Classified as: classic metabolic pathway

Teichoic acids serve several roles in the cell. They serve as reservoirs of phosphates that can be mobilized when phosphate becomes limiting. Being anionic, they are scavengers of cations (in particular Mg²⁺), and may create a pH gradient across the wall by sequestering the protons expelled through the cytoplasmic membrane. In addition, lipoteichoic acids are the main source of the hydrophobicity of the cell envelope, and may contribute to its adhesiveness. Teichoic acids are also immunogenic, and can be considered the Gram-positive equivalent of the Gram-negative lipopolysaccharides.

Interactions (the order is not curated; it follows the arrows of the diagram):
1. UDP-N-acetyl-alpha-D-mannosamine + N-acetyl-alpha-D-glucosaminyldiphospho-ditrans,octacis-undecaprenol => ManNAc-GlcNAc-PP-undecaprenol + (H⁺, UDP) (catalysed by Bs-tagA; Rhea 16053)
2. ManNAc-GlcNAc-PP-undecaprenol + CDP-glycerol => Gro-P-ManNac-GlcNAc-PP-undecaprenol + (H⁺, CMP) (catalysed by Bs-tagB; Rhea 33815)
3. ATP binds a D-alanyl-carrier protein:D-alanyl complex + (AMP, diphosphate) (catalysed by Bs-dltA; bound by a D-alanyl-carrier protein, D-alanine)
4. ((2-Glc)Gro-P)n Gro-P-ManNac-GlcNAc-PP-undecaprenol [extracellular region] + 2-O-D-alanyl-1-O-phosphatidylglycerol => a polyisoprenyl-major wall techoic acid + an L-1-phosphatidyl-sn-glycerol (catalysed by Bs-dltB)
5. Gro-P-ManNac-GlcNAc-PP-undecaprenol + CDP-glycerol => (Gro-P)n Gro-P-ManNac-GlcNAc-PP-undecaprenol + CMP (n) (catalysed by Bs-tagF)
6. (Gro-P)n Gro-P-ManNac-GlcNAc-PP-undecaprenol + UDP-alpha-D-glucose (n) => ((2-Glc)Gro-P)n Gro-P-ManNac-GlcNAc-PP-undecaprenol + (H⁺, UDP) (catalysed by Bs-tagE)
7. ((2-Glc)Gro-P)n Gro-P-ManNac-GlcNAc-PP-undecaprenol + (ATP, H₂O) -> ((2-Glc)Gro-P)n Gro-P-ManNac-GlcNAc-PP-undecaprenol [extracellular region] + (phosphate, ADP, H⁺) (catalysed by Bs-tagH + Bs-tagG)
8. a D-alanyl-carrier protein:D-alanyl complex + an L-1-phosphatidyl-sn-glycerol => 2-O-D-alanyl-1-O-phosphatidylglycerol + a D-alanyl-carrier protein (catalysed by Bs-dltD)
9. a polyisoprenyl-major wall techoic acid + (ditrans,octacis-undecaprenyldiphospho-[(N-acetyl-beta-D-glucosaminyl)- (1,4-)]-N-acetyl-alpha-D-muramoyl-L-alanyl-gamma-D-glutamyl-meso-2,6- diaminopimeloyl-D-alanyl-D-alanine, H₂O) => a peptidoglycan-major wall teichoic acid complex + (2 H⁺, di-trans,octa-cis-undecaprenyl diphosphate, di-trans,octa-cis-undecaprenyl phosphate) (catalysed by Bs-tagV + Bs-tagU + Bs-tagT)
10. [UDP-N-acetyl-D-glucosamine biosynthesis I] -> UDP-N-acety-alpha-D-glucosamide
11. UDP-N-acety-alpha-D-glucosamide => UDP-N-acetyl-alpha-D-mannosamine (catalysed by Bs-mnaA; Rhea 17213)
12. UDP-N-acety-alpha-D-glucosamide + di-trans,octa-cis-undecaprenyl phosphate => N-acetyl-alpha-D-glucosaminyldiphospho-ditrans,octacis-undecaprenol + UMP (catalysed by Bs-tagO; Rhea 28090)
13. sn-glycerol-3-phosphate + (H⁺, CTP) => CDP-glycerol + diphosphate (catalysed by Bs-tagD; Rhea 13361)

Metabolites: 2 H⁺, D-alanine, ATP, ManNAc-GlcNAc-PP-undecaprenol, diphosphate, UDP-alpha-D-glucose (n), H⁺, 2-O-D-alanyl-1-O-phosphatidylglycerol, di-trans,octa-cis-undecaprenyl diphosphate, UDP-N-acetyl-alpha-D-mannosamine, an L-1-phosphatidyl-sn-glycerol, ditrans,octacis-undecaprenyldiphospho-[(N-acetyl-beta-D-glucosaminyl)- (1,4-)]-N-acetyl-alpha-D-muramoyl-L-alanyl-gamma-D-glutamyl-meso-2,6- diaminopimeloyl-D-alanyl-D-alanine, UDP, a peptidoglycan-major wall teichoic acid complex, H₂O, CDP-glycerol, D-alanyl, phosphate, AMP, N-acetyl-alpha-D-glucosaminyldiphospho-ditrans,octacis-undecaprenol, CMP (n), sn-glycerol-3-phosphate, a polyisoprenyl-major wall techoic acid, di-trans,octa-cis-undecaprenyl phosphate, UDP-N-acety-alpha-D-glucosamide, Gro-P-ManNac-GlcNAc-PP-undecaprenol, UMP, CMP, CTP, (Gro-P)n Gro-P-ManNac-GlcNAc-PP-undecaprenol, ((2-Glc)Gro-P)n Gro-P-ManNac-GlcNAc-PP-undecaprenol, ADP

Linked pathways: UDP-N-acetyl-D-glucosamine biosynthesis I
Diagram labels: cytosol; Transport; extracellular space
Notes on components:
- Bs-tagA: UDP-N-acetylmannosamine transferase (Bs)
- Bs-tagB: Teichoic acid glycerol-phosphate primase (Bs)
- Bs-mnaA: UDP-N-acetylglucosamine 2-epimerase (BS)
- Bs-dltA: D-alanine-[D-alanyl carrier protein] ligase (Bs)
- Bs-tagO: UDP-N-acetylglucosamine-undecaprenyl-phosphate N-acetylglucosaminephosphotransferase (Bs)
- CTP: cytidine triphosphate
- Bs-tagD: glycerol-3-phosphate-cytidyltransferase (Bs)
- Bs-tagF: Teichoic acid poly(glycerol-phosphate) polymerase (Bs)
- Bs-tagE: Poly(glycerol-phosphate)alpha-glucosyltranferase (Bs)
- Bs-tagH + Bs-tagG: Poly(glycerol-phosphate) teichoic acid transporter (Bs)
- Bs-dltD: D-alanine carrier protein:PG D-alanyltransferase (Bs)
- Bs-dltB: PG: teichoic acid D-alanyltransferase (Bs)
- Bs-tagV + Bs-tagU + Bs-tagT: Polyisoprenyl-major teichoic acid -- peptidoglycan teichoic acis transferase
References:
- Gale, R. T. et al. (2014) Reconstituting poly (glycerol phosphate) wall teichoic acid biosynthesis in vitro using authentic substrates. Chemical Science. DOI 10.1039/C4SC00802B